Reaction: 1,2-bis(4-hydroxy-3-methoxyphenyl)ethylene + O2 = 2 vanillin
Mass and charge balanced.
Compounds:
- 1,2-bis(4-hydroxy-3-methoxyphenyl)ethylene (MNXM1371723; chebi:17501), C16H16O4, charge 0, SMILES COC1=C(O)C=CC(C=CC2=CC(OC)=C(O)C=C2)=C1
- O2 (MNXM735438; chebi:15379), O2, charge 0, SMILES O=O
- vanillin (MNXM754; chebi:18346), C8H8O3, charge 0, SMILES COC1=CC(C=O)=CC=C1O

The same reaction in each source database:
- Rhea: 1,2-bis(4-hydroxy-3-methoxyphenyl)ethylene + O2 = 2 vanillin

Names: lignostilbene alphabeta-dioxygenase
EC numbers: 1.13.11.43 (lignostilbene alphabeta-dioxygenase)
Source identifiers: Rhea 21340
MetaNetX MNXR195615
